Reaction: (9Z,12Z,15Z)-octadecatrienoyl-CoA + 2 an oxidized b-type cytochrome + 2 H2O = 2 a reduced b-type cytochrome + O2 + (9Z,12Z)-octadecadienoyl-CoA
Not balanced or not checked.
Compounds:
- (9Z,12Z,15Z)-octadecatrienoyl-CoA (MNXM1104785; chebi:74034), C39H60N7O17P3S, charge -4, SMILES CC/C=C\C/C=C\C/C=C\CCCCCCCC(=O)SCCNC(=O)CCNC(=O)[C@H](O)C(C)(C)COP(=O)([O-])OP(=O)([O-])OC[C@H]1O[C@@H](N2C=NC3=C2N=CN=C3N)[C@H](O)[C@@H]1OP(=O)([O-])[O-]
- an oxidized b-type cytochrome (MNXM726594; metacycM:Cytochromes-B-Oxidized), C34H30FeN4O4*, charge -1, SMILES [*][Fe-]123N4C5=CC6=[N+]1C(=CC1=C(C=C)C(C)=C(C=C7C(C)=C(CCC(=O)[O-])C(=[N+]72)C=C4C(CCC(=O)[O-])=C5C)N13)C(C)=C6C=C
- H2O (WATER; mnx:WATER), H2O, charge 0, SMILES [H]O[H]
- a reduced b-type cytochrome (MNXM726611; metacycM:Cytochromes-B-Reduced), C34H30FeN4O4*, charge -2, SMILES [*][Fe-2]123N4C5=CC6=[N+]1C(=CC1=C(C=C)C(C)=C(C=C7C(C)=C(CCC(=O)[O-])C(=[N+]72)C=C4C(CCC(=O)[O-])=C5C)N13)C(C)=C6C=C
- O2 (MNXM735438; chebi:15379), O2, charge 0, SMILES O=O
- (9Z,12Z)-octadecadienoyl-CoA (MNXM735506; chebi:57383), C39H62N7O17P3S, charge -4, SMILES CCCCC/C=C\C/C=C\CCCCCCCC(=O)SCCNC(=O)CCNC(=O)[C@H](O)C(C)(C)COP(=O)([O-])OP(=O)([O-])OC[C@H]1O[C@@H](N2C=NC3=C2N=CN=C3N)[C@H](O)[C@@H]1OP(=O)([O-])[O-]

The same reaction in each source database:
- MetaCyc: linoleoyl-CoA + dioxygen + 2 a ferrocytochrome b5 + 2 H+ => alpha-linolenoyl-CoA + 2 H2O + 2 a ferricytochrome b5

Names: acyl-CoA 15-desaturase
EC numbers: 1.14.19.13 (acyl-CoA 15-desaturase)
Source identifiers: MetaCyc RXN-16228
MetaNetX MNXR119956
